1',3'-dihydro-1'-ethanol-3',3'-dimethyl-8-methoxy-6-nitro-spiro(2H-1-benzopyran-2,2'-(2H)-indole)
Homo sapiens, Comparative Toxicogenomics Database, MeSH C555017

1',3'-dihydro-1'-ethanol-3',3'-dimethyl-8-methoxy-6-nitro-spiro(2H-1-benzopyran-2,2'-(2H)-indole) results in increased secretion of protein:
- IL6, TNF (PMID 20809582)
